# fusarinine C N2-transacetylase
KEGG ortholog K22153
Symbol: SIDG
EC: 2.3.1.-

## Reactions catalysed
Fusarinine C + 3 Acetyl-CoA <=> Triacetylfusarinine C + 3 CoA (R13755)

## Pathways
Biosynthesis of various siderophores (map00975)
Metabolic pathways (map01100)
Biosynthesis of secondary metabolites (map01110)
